Carbon Tetrachloride (part 6 of 15)
Mus musculus, Comparative Toxicogenomics Database, MeSH D002251

- CYP2E1 gene mutant form inhibits the reaction [Carbon Tetrachloride results in decreased expression of IL1RAP mRNA] (PMID 17084009)
- CYP2E1 gene mutant form inhibits the reaction [Carbon Tetrachloride results in decreased expression of PAH mRNA] (PMID 17084009)
- CYP2E1 protein affects the susceptibility to Carbon Tetrachloride (PMID 15962327)
- Flavonoids inhibits the reaction [Carbon Tetrachloride results in increased expression of CYP2E1 protein] (PMID 23279844)
- ginsan promotes the reaction [Carbon Tetrachloride results in decreased expression of CYP2E1 protein] (PMID 19913046)
- ginsenoside Rg1 inhibits the reaction [Carbon Tetrachloride results in increased expression of CYP2E1 mRNA] (PMID 29964319)
- HTS 466284 inhibits the reaction [Carbon Tetrachloride results in decreased expression of CYP2E1 mRNA] (PMID 25566828)
- HTS 466284 inhibits the reaction [Carbon Tetrachloride results in decreased expression of CYP2E1 protein] (PMID 25566828)
- Lipids inhibits the reaction [Carbon Tetrachloride results in increased activity of CYP2E1 protein] (PMID 25445725)
- myricitrin inhibits the reaction [Carbon Tetrachloride results in decreased expression of CYP2E1 protein] (PMID 25656916)
- NUPR1 protein affects the reaction [Carbon Tetrachloride results in decreased expression of CYP2E1 mRNA] (PMID 15962327)
- NUPR1 protein affects the reaction [Carbon Tetrachloride results in decreased expression of CYP2E1 protein] (PMID 15962327)
- Oleanolic Acid inhibits the reaction [Carbon Tetrachloride results in increased expression of and results in increased activity of CYP2E1 protein] (PMID 10355542)
- Plant Extracts inhibits the reaction [Carbon Tetrachloride results in increased expression of CYP2E1 protein] (PMID 23279844, 23994094)
- Quercetin inhibits the reaction [Carbon Tetrachloride results in increased expression of CYP2E1 protein] (PMID 26218279)
- Reserpine inhibits the reaction [Carbon Tetrachloride results in increased expression of CYP2E1 mRNA] (PMID 39800144)
- rossicaside B inhibits the reaction [Carbon Tetrachloride results in decreased activity of CYP2E1 protein] (PMID 19793341)
- S-Adenosylmethionine promotes the reaction [Carbon Tetrachloride results in decreased expression of and results in decreased activity of CYP2E1 protein] (PMID 15983038)
- Saponins inhibits the reaction [Carbon Tetrachloride results in increased expression of CYP2E1 protein] (PMID 23994094)
- Silymarin inhibits the reaction [Carbon Tetrachloride results in increased expression of CYP2E1 mRNA] (PMID 39800144)
- Tamoxifen inhibits the reaction [Carbon Tetrachloride results in decreased expression of CYP2E1 mRNA] (PMID 29974145)
- Tamoxifen inhibits the reaction [Carbon Tetrachloride results in decreased expression of CYP2E1 protein] (PMID 29974145)
- NR1I3 gene mutant form inhibits the reaction [Carbon Tetrachloride results in increased expression of CYP3A11 mRNA] (PMID 16273607)
- [alisol B co-treated with Dietary Fats co-treated with Carbon Tetrachloride] results in decreased expression of CYP4A10 mRNA (PMID 35745142)
- [Carbon Tetrachloride co-treated with Ethanol] results in increased expression of CYP4A10 mRNA (PMID 30517762)
- [alisol B co-treated with Dietary Fats co-treated with Carbon Tetrachloride] results in decreased expression of CYP4A14 mRNA (PMID 35745142)
- [Carbon Tetrachloride co-treated with Ethanol] results in increased expression of CYP4A14 mRNA (PMID 30517762)
- [Ethanol co-treated with Carbon Tetrachloride co-treated with 4-O-methylhonokiol] results in increased expression of CYP4A14 (PMID 28689299)
- [PANX1 protein co-treated with Carbon Tetrachloride] affects the expression of CYP4A32 mRNA (PMID 29987408)
- [Carbon Tetrachloride co-treated with Ethanol] results in decreased expression of CYP4F14 mRNA (PMID 30517762)
- [Carbon Tetrachloride co-treated with Ethanol] results in increased expression of CYP4F18 mRNA (PMID 30517762)
- [Carbon Tetrachloride co-treated with Ethanol] results in decreased expression of CYP51 mRNA (PMID 30517762)
- alisol B 23-acetate promotes the reaction [Carbon Tetrachloride results in decreased expression of CYP7A1 mRNA] (PMID 25747392)
- Chenodeoxycholic Acid promotes the reaction [Carbon Tetrachloride results in decreased expression of CYP7A1 mRNA] (PMID 25747392)
- alisol B 23-acetate promotes the reaction [Carbon Tetrachloride results in decreased expression of CYP8B1 mRNA] (PMID 25747392)
- Chenodeoxycholic Acid promotes the reaction [Carbon Tetrachloride results in decreased expression of CYP8B1 mRNA] (PMID 25747392)
- [PANX1 protein co-treated with Carbon Tetrachloride] affects the expression of CYP8B1 mRNA (PMID 29987408)
- Carbidopa inhibits the reaction [Carbon Tetrachloride results in decreased expression of CYTB protein] (PMID 35202708)
- Carbidopa promotes the reaction [sarpogrelate inhibits the reaction [Carbon Tetrachloride results in decreased expression of CYTB protein]] (PMID 35202708)
- sarpogrelate promotes the reaction [Carbidopa inhibits the reaction [Carbon Tetrachloride results in decreased expression of CYTB protein]] (PMID 35202708)
- [Ethanol co-treated with Carbon Tetrachloride co-treated with 4-O-methylhonokiol] results in decreased expression of DAGLB mRNA (PMID 28689299)
- PLG gene mutant form promotes the reaction [Carbon Tetrachloride results in increased expression of DBP mRNA] (PMID 16006527)
- [Carbon Tetrachloride co-treated with Ethanol] results in increased expression of DCN mRNA (PMID 30517762)
- [sarpogrelate co-treated with Carbidopa] inhibits the reaction [Carbon Tetrachloride results in increased expression of DDC mRNA] (PMID 35202708)
- sarpogrelate inhibits the reaction [Carbon Tetrachloride results in increased expression of DDC mRNA] (PMID 35202708)
- sarpogrelate inhibits the reaction [Carbon Tetrachloride results in increased expression of DDC protein] (PMID 35202708)
- 1-trifluoromethoxyphenyl-3-(1-propionylpiperidine-4-yl)urea inhibits the reaction [Carbon Tetrachloride results in increased expression of DDIT3 mRNA] (PMID 25827057)
- [Carbon Tetrachloride co-treated with Ethanol] results in increased expression of DDIT4L mRNA (PMID 30517762)
- [Carbon Tetrachloride co-treated with Ethanol] results in increased expression of DDR1 mRNA (PMID 30517762)
- [PANX1 protein co-treated with Carbon Tetrachloride] affects the expression of DEPP1 mRNA (PMID 29987408)
- [PANX1 protein co-treated with Carbon Tetrachloride] affects the expression of DERL3 mRNA (PMID 29987408)
- [Carbon Tetrachloride co-treated with Cadmium] results in increased expression of DES protein (PMID 33866181)
- GANT 61 inhibits the reaction [Carbon Tetrachloride results in increased expression of DES protein] (PMID 31816328)
- [Tetrachlorodibenzodioxin co-treated with Carbon Tetrachloride] results in increased expression of DES mRNA (PMID 27693115)
- [Tetrachlorodibenzodioxin co-treated with Carbon Tetrachloride] results in increased expression of DLK1 mRNA (PMID 27693115)
- [PANX1 protein co-treated with Carbon Tetrachloride] affects the expression of DNAJB11 mRNA (PMID 29987408)
- DNASE1 protein inhibits the reaction [Carbon Tetrachloride results in increased expression of IL1B mRNA] (PMID 32033504)
- DNASE1 protein inhibits the reaction [Carbon Tetrachloride results in increased expression of IL6 mRNA] (PMID 32033504)
- Carbidopa inhibits the reaction [Carbon Tetrachloride results in increased expression of DNM1L protein] (PMID 35202708)
- Carbidopa promotes the reaction [sarpogrelate inhibits the reaction [Carbon Tetrachloride results in increased expression of DNM1L protein]] (PMID 35202708)
- Carbon Tetrachloride results in increased expression of and results in increased cleavage of DNM1L protein (PMID 35405287)
- sarpogrelate inhibits the reaction [Carbon Tetrachloride results in increased expression of DNM1L protein] (PMID 35202708)
- sarpogrelate promotes the reaction [Carbidopa inhibits the reaction [Carbon Tetrachloride results in increased expression of DNM1L protein]] (PMID 35202708)
- Sirolimus inhibits the reaction [Carbon Tetrachloride results in increased expression of and results in increased cleavage of DNM1L protein] (PMID 35405287)
- SIRT3 protein affects the reaction [Carbon Tetrachloride results in increased expression of DNM1L protein] (PMID 30368983)
- [Carbon Tetrachloride co-treated with Ethanol] results in increased expression of DNM3OS mRNA (PMID 30517762)
- [Carbon Tetrachloride co-treated with Ethanol] results in increased expression of DNMT1 mRNA (PMID 30517762)
- DNMT3A protein affects the reaction [Carbon Tetrachloride results in decreased expression of SEPTIN9 protein] (PMID 27939986)
- [Carbon Tetrachloride co-treated with Ethanol] results in decreased expression of DNMT3B mRNA (PMID 30517762)
- [Carbon Tetrachloride co-treated with Ethanol] results in increased expression of DOK1 mRNA (PMID 30517762)
- [PANX1 protein co-treated with Carbon Tetrachloride] affects the expression of DPY19L3 mRNA (PMID 29987408)
- [PANX1 protein co-treated with Carbon Tetrachloride] affects the expression of DRR1 mRNA (PMID 29987408)
- Carbon Tetrachloride promotes the reaction [Nicotine results in increased expression of DVL2 mRNA] (PMID 35411647)
- Carbon Tetrachloride promotes the reaction [Nicotine results in increased expression of DVL2 protein] (PMID 35411647)
- Nicotine promotes the reaction [Carbon Tetrachloride results in increased expression of DVL2 mRNA] (PMID 33640489, 35411647)
- Nicotine promotes the reaction [Carbon Tetrachloride results in increased expression of DVL2 protein] (PMID 33640489, 35411647)
- [Carbon Tetrachloride co-treated with Ethanol] results in decreased expression of ECM1 mRNA (PMID 30517762)
- [Carbon Tetrachloride co-treated with Ethanol] results in increased expression of EDA2R mRNA (PMID 30517762)
- Lipids inhibits the reaction [Carbon Tetrachloride results in increased expression of EDN1 protein] (PMID 25445725)
- fuzheng huayu inhibits the reaction [Carbon Tetrachloride results in increased expression of EGF protein] (PMID 37003405)
- Lipids inhibits the reaction [Carbon Tetrachloride results in increased expression of EGF protein] (PMID 25445725)
- [Cadmium co-treated with Carbon Tetrachloride] results in increased phosphorylation of EGFR protein (PMID 33866181)
- fuzheng huayu inhibits the reaction [Carbon Tetrachloride results in increased phosphorylation of EGFR protein] (PMID 37003405)
- NFE2L2 protein promotes the reaction [tetramethylpyrazine inhibits the reaction [Carbon Tetrachloride results in increased expression of EGFR mRNA]] (PMID 27477297)
- NFE2L2 protein promotes the reaction [tetramethylpyrazine inhibits the reaction [Carbon Tetrachloride results in increased expression of EGFR protein]] (PMID 27477297)
- tetramethylpyrazine inhibits the reaction [Carbon Tetrachloride results in increased expression of EGFR mRNA] (PMID 27477297)
- tetramethylpyrazine inhibits the reaction [Carbon Tetrachloride results in increased expression of EGFR protein] (PMID 27477297)
- PLG gene mutant form promotes the reaction [Carbon Tetrachloride results in increased expression of EGR1 mRNA] (PMID 16006527)
- 1-trifluoromethoxyphenyl-3-(1-propionylpiperidine-4-yl)urea inhibits the reaction [Carbon Tetrachloride results in increased phosphorylation of EIF2AK3 protein] (PMID 25827057)
- 1-trifluoromethoxyphenyl-3-(1-propionylpiperidine-4-yl)urea inhibits the reaction [Carbon Tetrachloride results in increased phosphorylation of EIF2S1 protein] (PMID 25827057)
- [Carbon Tetrachloride co-treated with Ethanol] results in increased expression of ELF3 mRNA (PMID 30517762)
- PPARD protein affects the reaction [Carbon Tetrachloride results in increased expression of ELF3 mRNA] (PMID 18038451)
- [Carbon Tetrachloride co-treated with Ethanol] results in decreased expression of ELF5 mRNA (PMID 30517762)
- PANX1 protein affects the reaction [Carbon Tetrachloride results in decreased expression of ELOVL3 mRNA] (PMID 29987408)
- PLG gene mutant form promotes the reaction [Carbon Tetrachloride results in increased expression of ELOVL6 mRNA] (PMID 16006527)
- [Carbon Tetrachloride co-treated with Ethanol] results in increased expression of EMILIN1 mRNA (PMID 30517762)
- [PANX1 protein co-treated with Carbon Tetrachloride] affects the expression of ENHO mRNA (PMID 29987408)
- [Carbon Tetrachloride co-treated with Ethanol] results in increased expression of ENO1 mRNA (PMID 30517762)
- [Carbon Tetrachloride co-treated with Ethanol] results in increased expression of ENTPD1 mRNA (PMID 30517762)
- GANT 61 inhibits the reaction [Carbon Tetrachloride results in increased expression of EPCAM mRNA] (PMID 32996673)
- [Carbon Tetrachloride co-treated with Ethanol] results in increased expression of EPHX1 mRNA (PMID 30517762)
- 1-trifluoromethoxyphenyl-3-(1-propionylpiperidine-4-yl)urea inhibits the reaction [Carbon Tetrachloride results in increased phosphorylation of ERN1 protein] (PMID 25827057)
- ESRRG protein affects the reaction [Carbon Tetrachloride results in increased expression of PDGFRB mRNA] (PMID 34191077)
- ESRRG protein affects the reaction [Carbon Tetrachloride results in increased expression of TGFB2 mRNA] (PMID 34191077)
- ESRRG protein affects the reaction [Carbon Tetrachloride results in increased expression of TIMP1 mRNA] (PMID 34191077)
- ESRRG protein affects the reaction [Carbon Tetrachloride results in increased secretion of TGFB2 protein] (PMID 34191077)
- GSK5182 inhibits the reaction [Carbon Tetrachloride results in increased expression of ESRRG mRNA] (PMID 34191077)
- [PANX1 protein co-treated with Carbon Tetrachloride] affects the expression of ETFBKMT mRNA (PMID 29987408)
- [Carbon Tetrachloride co-treated with Ethanol] results in decreased expression of F11 mRNA (PMID 30517762)
- [Carbon Tetrachloride co-treated with Ethanol] results in increased expression of F13A1 mRNA (PMID 30517762)
- F2R protein affects the reaction [Carbon Tetrachloride results in increased expression of MMP2 mRNA] (PMID 17962354)
- F2R protein affects the reaction [Carbon Tetrachloride results in increased expression of MMP2 protein] (PMID 17962354)
- F2R protein affects the reaction [Carbon Tetrachloride results in increased expression of PDGFRB mRNA] (PMID 17962354)
- [Carbon Tetrachloride co-treated with Ethanol] results in increased expression of F2RL1 mRNA (PMID 30517762)
- [Carbon Tetrachloride co-treated with Ethanol] results in decreased expression of F3 mRNA (PMID 30517762)
- PPARD protein affects the reaction [Carbon Tetrachloride results in increased expression of F3 mRNA] (PMID 18038451)
- alisol B inhibits the reaction [[Dietary Fats co-treated with Carbon Tetrachloride] results in increased expression of FABP4 mRNA] (PMID 35745142)
- [Dietary Fats co-treated with Carbon Tetrachloride] results in increased expression of FABP4 mRNA (PMID 35745142)
- alisol B inhibits the reaction [[Dietary Fats co-treated with Carbon Tetrachloride] results in increased expression of FABP5 mRNA] (PMID 35745142)
- [Dietary Fats co-treated with Carbon Tetrachloride] results in increased expression of FABP5 mRNA (PMID 35745142)
- [Carbon Tetrachloride co-treated with Ethanol] results in increased expression of FANCA mRNA (PMID 30517762)
- caffeic acid phenethyl ester inhibits the reaction [Carbon Tetrachloride results in increased expression of FAS protein] (PMID 18436364)
- Changkil inhibits the reaction [Carbon Tetrachloride results in increased expression of FAS protein] (PMID 18291569)
- Flavonoids inhibits the reaction [Carbon Tetrachloride results in increased expression of FAS mRNA] (PMID 23279844)
- gentian root extract inhibits the reaction [Carbon Tetrachloride results in increased expression of FAS mRNA] (PMID 37894611)
- Plant Extracts inhibits the reaction [Carbon Tetrachloride results in increased expression of FAS mRNA] (PMID 23279844, 23994094)
- Saponins inhibits the reaction [Carbon Tetrachloride results in increased expression of FAS mRNA] (PMID 23994094)
- caffeic acid phenethyl ester inhibits the reaction [Carbon Tetrachloride results in increased expression of FASL protein] (PMID 18436364)
- Changkil inhibits the reaction [Carbon Tetrachloride results in increased expression of FASL protein] (PMID 18291569)
- Dinoprostone inhibits the reaction [PTGS1 gene mutant form promotes the reaction [Carbon Tetrachloride results in increased expression of FASL protein]] (PMID 25432964)
- Flavonoids inhibits the reaction [Carbon Tetrachloride results in increased expression of FASL mRNA] (PMID 23279844)
- Plant Extracts inhibits the reaction [Carbon Tetrachloride results in increased expression of FASL mRNA] (PMID 23279844, 23994094)
- PTGS1 gene mutant form promotes the reaction [Carbon Tetrachloride results in increased expression of FASL protein] (PMID 25432964)
- Saponins inhibits the reaction [Carbon Tetrachloride results in increased expression of FASL mRNA] (PMID 23994094)
- SC 560 promotes the reaction [Carbon Tetrachloride results in increased expression of FASL protein] (PMID 25432964)
- alisol B inhibits the reaction [[Dietary Fats co-treated with Carbon Tetrachloride] results in increased expression of FASN mRNA] (PMID 35745142)
- [Dietary Fats co-treated with Carbon Tetrachloride] results in increased expression of FASN mRNA (PMID 35745142)
- [Carbon Tetrachloride co-treated with Ethanol] results in increased expression of FBLN5 mRNA (PMID 30517762)
- [Carbon Tetrachloride co-treated with Ethanol] results in increased expression of FBN1 mRNA (PMID 30517762)
- [Carbon Tetrachloride co-treated with Ethanol] results in increased expression of FCGR4 mRNA (PMID 30517762)
- FGF1 protein affects the susceptibility to Carbon Tetrachloride (PMID 14507672)
- FGF2 protein affects the susceptibility to Carbon Tetrachloride (PMID 14507672)
- [Carbon Tetrachloride co-treated with Ethanol] results in increased expression of FGF21 mRNA (PMID 30517762)
- FGFR4 protein results in decreased susceptibility to Carbon Tetrachloride (PMID 12466116)
- FGG protein affects the reaction [Carbon Tetrachloride results in increased expression of TGFB1 mRNA] (PMID 26921287)
- [PANX1 protein co-treated with Carbon Tetrachloride] affects the expression of FGL1 mRNA (PMID 29987408)
- [Carbon Tetrachloride co-treated with Ethanol] results in increased expression of FHL2 mRNA (PMID 30517762)
- Carbidopa inhibits the reaction [Carbon Tetrachloride results in increased expression of FIS1 protein] (PMID 35202708)
- Carbidopa promotes the reaction [sarpogrelate inhibits the reaction [Carbon Tetrachloride results in increased expression of FIS1 protein]] (PMID 35202708)
- sarpogrelate inhibits the reaction [Carbon Tetrachloride results in increased expression of FIS1 protein] (PMID 35202708)
- sarpogrelate promotes the reaction [Carbidopa inhibits the reaction [Carbon Tetrachloride results in increased expression of FIS1 protein]] (PMID 35202708)
- [Carbon Tetrachloride co-treated with Ethanol] results in increased expression of FLNA mRNA (PMID 30517762)
- alisol B 23-acetate inhibits the reaction [Carbon Tetrachloride results in increased expression of FN1 mRNA] (PMID 37573684)
- Bee Venoms inhibits the reaction [Carbon Tetrachloride results in increased expression of FN1] (PMID 20821823)
- Colchicine inhibits the reaction [Carbon Tetrachloride results in increased expression of FN1 mRNA] (PMID 37573684)
- IL10 protein inhibits the reaction [Carbon Tetrachloride results in increased expression of FN1 mRNA] (PMID 16539848)
- NFE2L2 protein promotes the reaction [tetramethylpyrazine inhibits the reaction [Carbon Tetrachloride results in increased expression of FN1 mRNA]] (PMID 27477297)
- NFE2L2 protein promotes the reaction [tetramethylpyrazine inhibits the reaction [Carbon Tetrachloride results in increased expression of FN1 protein]] (PMID 27477297)
- PPARD protein affects the reaction [Carbon Tetrachloride results in increased expression of FN1 mRNA] (PMID 18038451)
- tetramethylpyrazine inhibits the reaction [Carbon Tetrachloride results in increased expression of FN1 mRNA] (PMID 27477297)
- tetramethylpyrazine inhibits the reaction [Carbon Tetrachloride results in increased expression of FN1 protein] (PMID 27477297)
- Carbon Tetrachloride results in increased expression of and results in increased phosphorylation of FOS protein (PMID 37003405)
- fuzheng huayu inhibits the reaction [Carbon Tetrachloride results in increased expression of and results in increased phosphorylation of FOS protein] (PMID 37003405)
- Plant Extracts inhibits the reaction [Carbon Tetrachloride results in increased expression of FOS protein] (PMID 20589743)
- FOXF1 protein affects the reaction [Carbon Tetrachloride results in increased expression of NOTCH2 protein] (PMID 12500195)
- FOXF1 protein affects the reaction [Carbon Tetrachloride results in increased expression of TGFB1 mRNA] (PMID 12500195)
- alisol B 23-acetate promotes the reaction [Carbon Tetrachloride results in increased expression of FOXM1 mRNA] (PMID 25747392)
- alisol B 23-acetate promotes the reaction [Carbon Tetrachloride results in increased expression of FOXM1 protein] (PMID 25747392)
- Chenodeoxycholic Acid promotes the reaction [Carbon Tetrachloride results in increased expression of FOXM1 mRNA] (PMID 25747392)
- FRMD6-AS1 protein promotes the reaction [Carbon Tetrachloride results in increased expression of GOT1 protein] (PMID 38558500)
- FRMD6-AS1 protein promotes the reaction [Carbon Tetrachloride results in increased expression of GPT protein] (PMID 38558500)
- [Carbon Tetrachloride co-treated with Ethanol] results in increased expression of FSTL3 mRNA (PMID 30517762)
- [Carbon Tetrachloride co-treated with Ethanol] results in increased expression of FUT7 mRNA (PMID 30517762)
- PPARD protein affects the reaction [Carbon Tetrachloride results in increased expression of GADD45B mRNA] (PMID 18038451)
- AK-1 compound promotes the reaction [Carbon Tetrachloride results in increased expression of GCLC mRNA] (PMID 32063085)
- alisol B 23-acetate inhibits the reaction [Carbon Tetrachloride results in decreased expression of GCLC mRNA] (PMID 37573684)
- Colchicine inhibits the reaction [Carbon Tetrachloride results in decreased expression of GCLC mRNA] (PMID 37573684)
- ginsenoside Rg1 inhibits the reaction [Carbon Tetrachloride results in decreased expression of GCLC mRNA] (PMID 29964319)
- NFE2L2 protein affects the reaction [Carbon Tetrachloride results in decreased expression of GCLC mRNA] (PMID 29964319)
- NFE2L2 protein affects the reaction [ginsenoside Rg1 inhibits the reaction [Carbon Tetrachloride results in decreased expression of GCLC mRNA]] (PMID 29964319)
- NFE2L2 protein promotes the reaction [tetramethylpyrazine inhibits the reaction [Carbon Tetrachloride results in decreased expression of GCLC mRNA]] (PMID 27477297)
- NFE2L2 protein promotes the reaction [tetramethylpyrazine inhibits the reaction [Carbon Tetrachloride results in decreased expression of GCLC protein]] (PMID 27477297)
- salecan inhibits the reaction [Carbon Tetrachloride results in increased expression of GCLC mRNA] (PMID 21725986)
- sulforaphane inhibits the reaction [Carbon Tetrachloride results in decreased expression of GCLC mRNA] (PMID 29964319)
- tetramethylpyrazine inhibits the reaction [Carbon Tetrachloride results in decreased expression of GCLC mRNA] (PMID 27477297)
- tetramethylpyrazine inhibits the reaction [Carbon Tetrachloride results in decreased expression of GCLC protein] (PMID 27477297)
- AK-1 compound promotes the reaction [Carbon Tetrachloride results in increased expression of GCLM mRNA] (PMID 32063085)
- alisol B 23-acetate inhibits the reaction [Carbon Tetrachloride results in decreased expression of GCLM mRNA] (PMID 37573684)
- Colchicine inhibits the reaction [Carbon Tetrachloride results in decreased expression of GCLM mRNA] (PMID 37573684)
- ginsenoside Rg1 inhibits the reaction [Carbon Tetrachloride results in decreased expression of GCLM protein] (PMID 29964319)
- NFE2L2 protein promotes the reaction [tetramethylpyrazine inhibits the reaction [Carbon Tetrachloride results in decreased expression of GCLM mRNA]] (PMID 27477297)
- NFE2L2 protein promotes the reaction [tetramethylpyrazine inhibits the reaction [Carbon Tetrachloride results in decreased expression of GCLM protein]] (PMID 27477297)
- sulforaphane inhibits the reaction [Carbon Tetrachloride results in decreased expression of GCLM protein] (PMID 29964319)
- tetramethylpyrazine inhibits the reaction [Carbon Tetrachloride results in decreased expression of GCLM mRNA] (PMID 27477297)
- tetramethylpyrazine inhibits the reaction [Carbon Tetrachloride results in decreased expression of GCLM protein] (PMID 27477297)
- Luteolin inhibits the reaction [Carbon Tetrachloride results in increased expression of GFAP protein] (PMID 19747501)
- Colchicine inhibits the reaction [Carbon Tetrachloride results in increased activity of GGT1 protein] (PMID 38348705)
- tanshinone inhibits the reaction [Carbon Tetrachloride results in increased activity of GGT1 protein] (PMID 38348705)
- GHRHR gene mutant form results in increased susceptibility to Carbon Tetrachloride (PMID 17521389)
- GJB1 protein affects the susceptibility to Carbon Tetrachloride (PMID 27268753)
- [GJB1 protein affects the susceptibility to Carbon Tetrachloride] which affects the activity of GPT protein (PMID 27268753)
- GANT 61 inhibits the reaction [Carbon Tetrachloride results in increased expression of GLI1 mRNA] (PMID 31816328)
- GANT 61 inhibits the reaction [Carbon Tetrachloride results in increased expression of GLI1 protein] (PMID 31816328)
- GANT 61 inhibits the reaction [Carbon Tetrachloride results in increased expression of GLI2 mRNA] (PMID 31816328)
- GANT 61 inhibits the reaction [Carbon Tetrachloride results in increased expression of GLI2 protein] (PMID 31816328, 32996673)
- [Carbon Tetrachloride co-treated with Ethanol] results in increased expression of GLIPR2 mRNA (PMID 30517762)
- Silymarin inhibits the reaction [Carbon Tetrachloride results in decreased expression of GLP1R mRNA] (PMID 32956689)
- dipicolinic acid inhibits the reaction [[GLUD1 protein co-treated with Ketoglutaric Acids co-treated with NADP co-treated with Aminooxyacetic Acid] affects the reaction [Carbon Tetrachloride affects the abundance of Ammonia]] (PMID 26639393)
- [GLUD1 protein co-treated with Ketoglutaric Acids co-treated with NADP co-treated with Aminooxyacetic Acid] affects the reaction [Carbon Tetrachloride affects the abundance of Ammonia] (PMID 26639393)
- [Carbon Tetrachloride co-treated with Ethanol] results in increased expression of GOLM1 mRNA (PMID 30517762)
- alisol B 23-acetate inhibits the reaction [Carbon Tetrachloride results in increased activity of GOT1 protein] (PMID 37573684)
- alisol B 23-acetate inhibits the reaction [Carbon Tetrachloride results in increased secretion of GOT1 protein] (PMID 25747392)
- alisol B inhibits the reaction [[Dietary Fats co-treated with Carbon Tetrachloride] results in increased expression of and results in increased secretion of GOT1 protein] (PMID 35745142)
- Chenodeoxycholic Acid inhibits the reaction [Carbon Tetrachloride results in increased secretion of GOT1 protein] (PMID 25747392)
- Colchicine inhibits the reaction [Carbon Tetrachloride results in increased activity of GOT1 protein] (PMID 37573684)
- [Dietary Fats co-treated with Carbon Tetrachloride] results in increased expression of and results in increased secretion of GOT1 protein (PMID 35745142)
- gentian root extract inhibits the reaction [Carbon Tetrachloride results in increased expression of GOT1 protein] (PMID 37894611)
- pregna-4,17-diene-3,16-dione inhibits the reaction [alisol B 23-acetate inhibits the reaction [Carbon Tetrachloride results in increased activity of GOT1 protein]] (PMID 37573684)
- GOT2 protein inhibits the reaction [Carbon Tetrachloride results in increased activity of GPT protein] (PMID 36526012)
- [Carbon Tetrachloride co-treated with Ethanol] results in decreased expression of GPAT4 mRNA (PMID 30517762)
- PANX1 protein affects the reaction [Carbon Tetrachloride results in increased expression of GPNMB mRNA] (PMID 29987408)
